Regulon: PdhR regulon
Species: Vibrio shilonii AK1
Database: RegPrecise 3
Biological process: Pyruvate metabolism
Effector: Pyruvate
Regulator family: GntR/Others
Regulator locus tag: VSAK1_04705
Regulog: PdhR - Vibrionales
Regulator type: Transcription factor
Regulation mode: repressor
Size: 4 genes in 1 operons
Method: comparative genomics reconstruction; positions are relative to the first gene's start codon

Regulated operons:
Operon pdhR-aceE-aceF-lpdA
  Sites: ATTGGTCTGACCATG at -183 (score 5.1); ATTGGTAATACCAAT at -45 (score 6.1)
  pdhR (VSAK1_04705): Transcriptional repressor for pyruvate dehydrogenase complex
  aceE (VSAK1_04710): Pyruvate dehydrogenase E1 component (EC 1.2.4.1)
  aceF (VSAK1_04715): Dihydrolipoamide acetyltransferase component of pyruvate dehydrogenase complex (EC 2.3.1.12)
  lpdA (VSAK1_04720): Dihydrolipoamide dehydrogenase of pyruvate dehydrogenase complex (EC 1.8.1.4)
